Pathway: 3-deoxy-D-manno-octulosonate biosynthesis
Organism: Rickettsia akari (strain Hartford)

Class: Carbohydrate biosynthesis

Sub-pathway: 3-deoxy-D-manno-octulosonate from D-ribulose 5-phosphate
Step 2 of 3: 2-dehydro-3-deoxyphosphooctonate aldolase, gene kdsA (A1C_00485), UniProt A8GM05, EC 2.5.1.55
  D-arabinose 5-phosphate + phosphoenolpyruvate + H2O = 3-deoxy-alpha-D-manno-2-octulosonate-8-phosphate + phosphate [RHEA:14053]
  Location: Cytoplasm
  Evidence for the pathway: by sequence model
